Curated chemical-gene interactions, Comparative Toxicogenomics Database
Organism: Homo sapiens

The compound results in increased expression of protein:
- CD86 (PMID 19665512)
- CYP2E1 (PMID 8074729)

The compound results in increased activity of protein:
- CYP1A1 (PMID 11849738)
- HSF1 (PMID 34170685)

The compound results in decreased activity of protein:
- CYP2E1 (PMID 12464242)

The compound analog binds to protein:
- KCNH2 (PMID 17768047)

Interactions in context:
- CYP2E1 protein promotes the reaction [the compound results in increased expression of CYP1A1 mRNA] (PMID 12147272)
- Dimethyl Sulfoxide inhibits the reaction [CYP2E1 protein promotes the reaction [the compound results in increased expression of CYP1A1 mRNA]] (PMID 12147272)

Effects on cell and tissue processes:
- the compound inhibits the reaction [Tetradecanoylphorbol Acetate results in increased reactive oxygen species biosynthetic process], in Endothelial Cells (PMID 10865939)

Compound: pyridine (MeSH C023666)
